Ortholog: agglutinin-like protein
KEGG ortholog K22493
Symbol: ALS

Functional classification:
KEGG Orthology (KO) > Brite Hierarchies > Protein families: signaling and cellular processes > Glycosylphosphatidylinositol (GPI)-anchored proteins
Glycosylphosphatidylinositol (GPI)-anchored proteins > Others

References:
Zhao X et al. ALS3 and ALS8 represent a single locus that encodes a Candida albicans adhesin; functional comparisons between Als3p and Als1p. Microbiology (Reading) 150:2415-2428 (2004) PMID:15256583
Aoki W et al. Profiling of adhesive properties of the agglutinin-like sequence (ALS) protein family, a virulent attribute of Candida albicans. FEMS Immunol Med Microbiol 65:121-4 (2012) PMID:22321066
